MNXR104457: Sulfite reductase

Reaction: 3 NADH (MNXM10) + 4 H(+) (MNXM1) + sulfite (MNXM726339) = hydrogen sulfide (MNXM1366460) + 3 NAD(+) (MNXM8) + 3 H2O (WATER)
Mass and charge balanced.
Compounds:
- NADH (MNXM10; chebi:57945), C21H27N7O14P2, charge -2, SMILES NC(=O)C1=CN([C@@H]2O[C@H](COP(=O)([O-])OP(=O)([O-])OC[C@H]3O[C@@H](N4C=NC5=C4N=CN=C5N)[C@H](O)[C@@H]3O)[C@@H](O)[C@H]2O)C=CC1
- H(+) (MNXM1; mnx:PROTON), H, charge 1, SMILES [H+]
- sulfite (MNXM726339; chebi:17359), O3S, charge -2, SMILES O=S([O-])[O-]
- hydrogen sulfide (MNXM1366460; chebi:29919), HS, charge -1, SMILES [H][S-]
- NAD(+) (MNXM8; chebi:57540), C21H26N7O14P2, charge -1, SMILES NC(=O)C1=CC=C[N+]([C@@H]2O[C@H](COP(=O)([O-])OP(=O)([O-])OC[C@H]3O[C@@H](N4C=NC5=C4N=CN=C5N)[C@H](O)[C@@H]3O)[C@@H](O)[C@H]2O)=C1
- H2O (WATER; mnx:WATER), H2O, charge 0, SMILES [H]O[H]

The same reaction in each source database:
- BiGG SO3R (Sulfite reductase): 3 H2O H2O + Hydrogen sulfide + 3 Nicotinamide adenine dinucleotide = 5 H+ + 3 Nicotinamide adenine dinucleotide - reduced + Sulfite
- KEGG R10146: Sulfite + 3 NADH + 3 H+ <=> Hydrogen sulfide + 3 NAD+ + 3 H2O
- Rhea 55316: hydrogen sulfide + 3 NAD(+) + 3 H2O = sulfite + 3 NADH + 4 H(+)
- ModelSEED rxn30524 (sulfite reductase (NADH); SULRix): 3 NADH + 3 H+ + Sulfite = 3 H2O + 3 NAD + H2S
- VMH SO3R: 5 h + 3 Nicotinamide adenine dinucleotide - reduced + Sulfite => 3 Water + 3 Nicotinamide adenine dinucleotide + Hydrogen sulfide
